Fatty acid degradation in an unnamed organism
Subsystem of iRhto1108C (BioModels MODEL2408140001), a genome-scale metabolic model of an unnamed organism. It holds 10 reactions and 8 genes.
The model assigns no subsystems; reactions are grouped by the KEGG pathway of their KEGG reaction, so a group may be only a fragment of its pathway.

1. 3-hydroxyacyl-CoA dehydrogenase (3-oxotetradecanoyl-CoA) (HACD140i_x), EC 1.1.1.n12
   (S)-3-hydroxytetradecanoyl-CoA + NAD → 3-oxotetradecanoyl-CoA + H+ + NADH  (peroxisome)
   Genes: FOX2 [rt2994] or HACDx_rt [rt7916]

2. acetyl-CoA C-acyltransferase (lauroyl-CoA) (ACACT140i_x), EC 2.3.1.16
   3-oxotetradecanoyl-CoA + CoA → acetyl-CoA + lauroyl-CoA  (peroxisome)
   Genes: POT1 [rt5445] or POTx2_rt [rt6860] or POTx3_rt [rt0697]

3. acetyl-CoA C-acyltransferase (myristoyl-CoA) (ACACT160i_x), EC 2.3.1.16
   3-oxopalmitoyl-CoA + CoA → acetyl-CoA + myristoyl-CoA  (peroxisome)
   Genes: POT1 [rt5445] or POTx2_rt [rt6860] or POTx3_rt [rt0697]

4. acetyl-CoA C-acetyltransferase (ACACT40ir_c), EC 2.3.1.9
   2 acetyl-CoA → acetoacetyl-CoA + CoA  (cytoplasm)
   Genes: ERG10 [rt0310]

5. acetyl-CoA C-acyltransferase (octanoyl-CoA) (ACACT100i_x), EC 2.3.1.16
   3-oxodecanoyl-CoA + CoA → acetyl-CoA + octanoyl-CoA  (peroxisome)
   Genes: POT1 [rt5445] or POTx2_rt [rt6860] or POTx3_rt [rt0697]

6. acetyl-CoA C-acyltransferase (decanoyl-CoA) (ACACT120i_x), EC 2.3.1.16
   3-oxolauroyl-CoA + CoA → acetyl-CoA + decanoyl-CoA  (peroxisome)
   Genes: POT1 [rt5445] or POTx2_rt [rt6860] or POTx3_rt [rt0697]

7. acetyl-CoA C-acyltransferase (acetyl-CoA) (ACACT40i_x), EC 2.3.1.9
   acetoacetyl-CoA + CoA → 2 acetyl-CoA  (peroxisome)
   Genes: POT1 [rt5445] or POTx2_rt [rt6860] or POTx3_rt [rt0697]

8. acyl-CoA dehydrogenase (n-C4:0) (ACOAD40f_m), EC 1.3.8.1
   butanoyl-CoA + FAD + H+ ⇌ trans-but-2-enoyl-CoA + FADH2  (mitochondrion)
   Genes: ACADSB_rt [rt5702]

9. acyl-CoA dehydrogenase (n-C6:0) (ACOAD60f_m), EC 1.3.8.1
   FAD + H+ + hexanoyl-CoA ⇌ FADH2 + trans-hex-2-enoyl-CoA  (mitochondrion)
   Genes: ACADSB_rt [rt5702]

10. acyl-CoA dehydrogenase (n-C8:0) (ACOAD80f_m), EC 1.3.8.7
   FAD + H+ + octanoyl-CoA ⇌ FADH2 + trans-oct-2-enoyl-CoA  (mitochondrion)
   Genes: MCAD_rt [rt4202]